Petroselinoyl-ACPs (cpd27850) in ModelSEED biochemistry

formula C29H55N2O8PRS, charge -2; SMILES *[NH2+][C@@H](COP(=O)([O-])OCC(C)(C)[C@@H](O)C(=O)NCCC(=O)NCCSC(=O)CCCC/C=C\CCCCCCCCCCC)C(*)=O

Synonyms: a (6Z)-octadec-6-enoyl-[acp]; a petroselinoyl-[acp]; a petroselinoyl-[acyl-carrier-protein]

MetaCyc Petroselinoyl-ACPs

Consumed in:
- H2O + Petroselinoyl-ACPs <=> 2 H+ + Petroselinic acid + ACP (rxn25656, EC 3.1.2.14)
- NADP + Petroselinoyl-ACPs <=> NADPH + H+ + Petrosel-2-enoyl-ACPs (rxn25659, EC 1.3.1.-)